PREX1: pathway-derived functional interactions
Reactome functional interaction network. Organism: Homo sapiens.

- PREX1 acts on [activation, catalysis] RAC1.
- PREX1 acts on [catalysis] CDC42, RAC2, RAC3, RHOA, RHOB, RHOC, RHOG, RHOQ.